MNXR122465: xanthine dehydrogenase

Reaction: NADH + urate + H(+) = 6,8-dihydroxypurine + NAD(+) + H2O
Mass and charge balanced.
EC numbers: 1.17.1.4 (xanthine dehydrogenase)

The same reaction in each source database:
- MetaCyc RXN-8752: 6,8-dihydroxypurine + H2O + NAD+ => urate + NADH + H+
